# hydrazine:ferricytochrome c oxidoreductase
KEGG reaction R07174

[Equation]
Hydrazine + 4 Ferricytochrome c <=> Nitrogen + 4 Ferrocytochrome c

[Compounds]
* Ferricytochrome c (C00125, C42H44FeN8O8S2R4)
* Ferrocytochrome c (C00126, C42H44FeN8O8S2R4)
* Nitrogen (C00697, N2)
* Hydrazine (C05361, N2H4)

[Substrate-product pairs]
* Nitrogen / Hydrazine (RC02951)

[Pathways]
* Nitrogen metabolism (map00910)
* Metabolic pathways (map01100)
* Microbial metabolism in diverse environments (map01120)

[Modules]
* Anammox, nitrite + ammonia => nitrogen (M00973)

[Enzymes]
* 1.8.1.1 Deleted entry (EC 1.7.2.8)

[Orthologs]
* hydrazine dehydrogenase (hdh, K20935)

[Cross-references]
* RHEA: 23235
